RNF24
Organism: Homo sapiens
Identifier: Q9Y225
Protein name: RING finger protein 24

Regulation collected from pathway and interaction resources:
1. BIRC6+RPS27A complex activates RNF24 [SIGNOR; PMID 34199813]
2. BIRC6+UBA52 complex activates RNF24 [SIGNOR; PMID 34199813]
3. BIRC6+UBB complex activates RNF24 [SIGNOR; PMID 34199813]
4. BIRC6+UBC complex activates RNF24 [SIGNOR; PMID 34199813]
5. RPS27A+UBE2A complex activates RNF24 [SIGNOR; PMID 34199813]
6. RPS27A+UBE2B complex activates RNF24 [SIGNOR; PMID 34199813]
7. RPS27A+UBE2C complex activates RNF24 [SIGNOR; PMID 34199813]
8. RPS27A+UBE2D1 complex activates RNF24 [SIGNOR; PMID 34199813]
9. RPS27A+UBE2D2 complex activates RNF24 [SIGNOR; PMID 34199813]
10. RPS27A+UBE2D3 complex activates RNF24 [SIGNOR; PMID 34199813]
11. RPS27A+UBE2D4 complex activates RNF24 [SIGNOR; PMID 34199813]
12. RPS27A+UBE2E1 complex activates RNF24 [SIGNOR; PMID 34199813]
13. RPS27A+UBE2E2 complex activates RNF24 [SIGNOR; PMID 34199813]
14. RPS27A+UBE2E3 complex activates RNF24 [SIGNOR; PMID 34199813]
15. RPS27A+UBE2G1 complex activates RNF24 [SIGNOR; PMID 34199813]
16. RPS27A+UBE2G2 complex activates RNF24 [SIGNOR; PMID 34199813]
17. RPS27A+UBE2H complex activates RNF24 [SIGNOR; PMID 34199813]
18. RPS27A+UBE2I complex activates RNF24 [SIGNOR; PMID 34199813]
19. RPS27A+UBE2J1 complex activates RNF24 [SIGNOR; PMID 34199813]
20. RPS27A+UBE2J2 complex activates RNF24 [SIGNOR; PMID 34199813]
21. RPS27A+UBE2K complex activates RNF24 [SIGNOR; PMID 34199813]
22. RPS27A+UBE2L3 complex activates RNF24 [SIGNOR; PMID 34199813]
23. RPS27A+UBE2L5 complex activates RNF24 [SIGNOR; PMID 34199813]
24. RPS27A+UBE2L6 complex activates RNF24 [SIGNOR; PMID 34199813]
25. RPS27A+UBE2M complex activates RNF24 [SIGNOR; PMID 34199813]
26. RPS27A+UBE2N complex activates RNF24 [SIGNOR; PMID 34199813]
27. RPS27A+UBE2NL complex activates RNF24 [SIGNOR; PMID 34199813]
28. RPS27A+UBE2Q1 complex activates RNF24 [SIGNOR; PMID 34199813]
29. RPS27A+UBE2Q2 complex activates RNF24 [SIGNOR; PMID 34199813]
30. RPS27A+UBE2R2 complex activates RNF24 [SIGNOR; PMID 34199813]
31. RPS27A+UBE2S complex activates RNF24 [SIGNOR; PMID 34199813]
32. RPS27A+UBE2T complex activates RNF24 [SIGNOR; PMID 34199813]
33. RPS27A+UBE2U complex activates RNF24 [SIGNOR; PMID 34199813]
34. RPS27A+UBE2V1 complex activates RNF24 [SIGNOR; PMID 34199813]
35. RPS27A+UBE2V2 complex activates RNF24 [SIGNOR; PMID 34199813]
36. RPS27A+UBE2W complex activates RNF24 [SIGNOR; PMID 34199813]
37. RPS27A+UBE2Z complex activates RNF24 [SIGNOR; PMID 34199813]
38. UBA52+UBE2A complex activates RNF24 [SIGNOR; PMID 34199813]
39. UBA52+UBE2B complex activates RNF24 [SIGNOR; PMID 34199813]
40. UBA52+UBE2C complex activates RNF24 [SIGNOR; PMID 34199813]
41. UBA52+UBE2D1 complex activates RNF24 [SIGNOR; PMID 34199813]
42. UBA52+UBE2D2 complex activates RNF24 [SIGNOR; PMID 34199813]
43. UBA52+UBE2D3 complex activates RNF24 [SIGNOR; PMID 34199813]
44. UBA52+UBE2D4 complex activates RNF24 [SIGNOR; PMID 34199813]
45. UBA52+UBE2E1 complex activates RNF24 [SIGNOR; PMID 34199813]
46. UBA52+UBE2E2 complex activates RNF24 [SIGNOR; PMID 34199813]
47. UBA52+UBE2E3 complex activates RNF24 [SIGNOR; PMID 34199813]
48. UBA52+UBE2G1 complex activates RNF24 [SIGNOR; PMID 34199813]
49. UBA52+UBE2G2 complex activates RNF24 [SIGNOR; PMID 34199813]
50. UBA52+UBE2H complex activates RNF24 [SIGNOR; PMID 34199813]
51. UBA52+UBE2I complex activates RNF24 [SIGNOR; PMID 34199813]
52. UBA52+UBE2J1 complex activates RNF24 [SIGNOR; PMID 34199813]
53. UBA52+UBE2J2 complex activates RNF24 [SIGNOR; PMID 34199813]
54. UBA52+UBE2K complex activates RNF24 [SIGNOR; PMID 34199813]
55. UBA52+UBE2L3 complex activates RNF24 [SIGNOR; PMID 34199813]
56. UBA52+UBE2L5 complex activates RNF24 [SIGNOR; PMID 34199813]
57. UBA52+UBE2L6 complex activates RNF24 [SIGNOR; PMID 34199813]
58. UBA52+UBE2M complex activates RNF24 [SIGNOR; PMID 34199813]
59. UBA52+UBE2N complex activates RNF24 [SIGNOR; PMID 34199813]
60. UBA52+UBE2NL complex activates RNF24 [SIGNOR; PMID 34199813]
61. UBA52+UBE2Q1 complex activates RNF24 [SIGNOR; PMID 34199813]
62. UBA52+UBE2Q2 complex activates RNF24 [SIGNOR; PMID 34199813]
63. UBA52+UBE2R2 complex activates RNF24 [SIGNOR; PMID 34199813]
64. UBA52+UBE2S complex activates RNF24 [SIGNOR; PMID 34199813]
65. UBA52+UBE2T complex activates RNF24 [SIGNOR; PMID 34199813]
66. UBA52+UBE2U complex activates RNF24 [SIGNOR; PMID 34199813]
67. UBA52+UBE2V1 complex activates RNF24 [SIGNOR; PMID 34199813]
68. UBA52+UBE2V2 complex activates RNF24 [SIGNOR; PMID 34199813]
69. UBA52+UBE2W complex activates RNF24 [SIGNOR; PMID 34199813]
70. UBA52+UBE2Z complex activates RNF24 [SIGNOR; PMID 34199813]
71. UBB+UBE2A complex activates RNF24 [SIGNOR; PMID 34199813]
72. UBB+UBE2B complex activates RNF24 [SIGNOR; PMID 34199813]
73. UBB+UBE2C complex activates RNF24 [SIGNOR; PMID 34199813]
74. UBB+UBE2D1 complex activates RNF24 [SIGNOR; PMID 34199813]
75. UBB+UBE2D2 complex activates RNF24 [SIGNOR; PMID 34199813]
76. UBB+UBE2D3 complex activates RNF24 [SIGNOR; PMID 34199813]
77. UBB+UBE2D4 complex activates RNF24 [SIGNOR; PMID 34199813]
78. UBB+UBE2E1 complex activates RNF24 [SIGNOR; PMID 34199813]
79. UBB+UBE2E2 complex activates RNF24 [SIGNOR; PMID 34199813]
80. UBB+UBE2E3 complex activates RNF24 [SIGNOR; PMID 34199813]
81. UBB+UBE2G1 complex activates RNF24 [SIGNOR; PMID 34199813]
82. UBB+UBE2G2 complex activates RNF24 [SIGNOR; PMID 34199813]
83. UBB+UBE2H complex activates RNF24 [SIGNOR; PMID 34199813]
84. UBB+UBE2I complex activates RNF24 [SIGNOR; PMID 34199813]
85. UBB+UBE2J1 complex activates RNF24 [SIGNOR; PMID 34199813]
86. UBB+UBE2J2 complex activates RNF24 [SIGNOR; PMID 34199813]
87. UBB+UBE2K complex activates RNF24 [SIGNOR; PMID 34199813]
88. UBB+UBE2L3 complex activates RNF24 [SIGNOR; PMID 34199813]
89. UBB+UBE2L5 complex activates RNF24 [SIGNOR; PMID 34199813]
90. UBB+UBE2L6 complex activates RNF24 [SIGNOR; PMID 34199813]
91. UBB+UBE2M complex activates RNF24 [SIGNOR; PMID 34199813]
92. UBB+UBE2N complex activates RNF24 [SIGNOR; PMID 34199813]
93. UBB+UBE2NL complex activates RNF24 [SIGNOR; PMID 34199813]
94. UBB+UBE2Q1 complex activates RNF24 [SIGNOR; PMID 34199813]
95. UBB+UBE2Q2 complex activates RNF24 [SIGNOR; PMID 34199813]
96. UBB+UBE2R2 complex activates RNF24 [SIGNOR; PMID 34199813]
97. UBB+UBE2S complex activates RNF24 [SIGNOR; PMID 34199813]
98. UBB+UBE2T complex activates RNF24 [SIGNOR; PMID 34199813]
99. UBB+UBE2U complex activates RNF24 [SIGNOR; PMID 34199813]
100. UBB+UBE2V1 complex activates RNF24 [SIGNOR; PMID 34199813]
101. UBB+UBE2V2 complex activates RNF24 [SIGNOR; PMID 34199813]
102. UBB+UBE2W complex activates RNF24 [SIGNOR; PMID 34199813]
103. UBB+UBE2Z complex activates RNF24 [SIGNOR; PMID 34199813]
104. UBC+UBE2A complex activates RNF24 [SIGNOR; PMID 34199813]
105. UBC+UBE2B complex activates RNF24 [SIGNOR; PMID 34199813]
106. UBC+UBE2C complex activates RNF24 [SIGNOR; PMID 34199813]
107. UBC+UBE2D1 complex activates RNF24 [SIGNOR; PMID 34199813]
108. UBC+UBE2D2 complex activates RNF24 [SIGNOR; PMID 34199813]
109. UBC+UBE2D3 complex activates RNF24 [SIGNOR; PMID 34199813]
110. UBC+UBE2D4 complex activates RNF24 [SIGNOR; PMID 34199813]
111. UBC+UBE2E1 complex activates RNF24 [SIGNOR; PMID 34199813]
112. UBC+UBE2E2 complex activates RNF24 [SIGNOR; PMID 34199813]
113. UBC+UBE2E3 complex activates RNF24 [SIGNOR; PMID 34199813]
114. UBC+UBE2G1 complex activates RNF24 [SIGNOR; PMID 34199813]
115. UBC+UBE2G2 complex activates RNF24 [SIGNOR; PMID 34199813]
116. UBC+UBE2H complex activates RNF24 [SIGNOR; PMID 34199813]
117. UBC+UBE2I complex activates RNF24 [SIGNOR; PMID 34199813]
118. UBC+UBE2J1 complex activates RNF24 [SIGNOR; PMID 34199813]
119. UBC+UBE2J2 complex activates RNF24 [SIGNOR; PMID 34199813]
120. UBC+UBE2K complex activates RNF24 [SIGNOR; PMID 34199813]
121. UBC+UBE2L3 complex activates RNF24 [SIGNOR; PMID 34199813]
122. UBC+UBE2L5 complex activates RNF24 [SIGNOR; PMID 34199813]
123. UBC+UBE2L6 complex activates RNF24 [SIGNOR; PMID 34199813]
124. UBC+UBE2M complex activates RNF24 [SIGNOR; PMID 34199813]
125. UBC+UBE2N complex activates RNF24 [SIGNOR; PMID 34199813]
126. UBC+UBE2NL complex activates RNF24 [SIGNOR; PMID 34199813]
127. UBC+UBE2Q1 complex activates RNF24 [SIGNOR; PMID 34199813]
128. UBC+UBE2Q2 complex activates RNF24 [SIGNOR; PMID 34199813]
129. UBC+UBE2R2 complex activates RNF24 [SIGNOR; PMID 34199813]
130. UBC+UBE2S complex activates RNF24 [SIGNOR; PMID 34199813]
131. UBC+UBE2T complex activates RNF24 [SIGNOR; PMID 34199813]
132. UBC+UBE2U complex activates RNF24 [SIGNOR; PMID 34199813]
133. UBC+UBE2V1 complex activates RNF24 [SIGNOR; PMID 34199813]
134. UBC+UBE2V2 complex activates RNF24 [SIGNOR; PMID 34199813]
135. UBC+UBE2W complex activates RNF24 [SIGNOR; PMID 34199813]
136. UBC+UBE2Z complex activates RNF24 [SIGNOR; PMID 34199813]
137. AR (Androgen receptor) regulates transcription of RNF24 [HTRIdb; PMID 20610535]

Intercellular roles and location: intracellular, transmembrane, transmembrane predicted